MNXR100172: Heparan glucuronyltransferase II

Reaction: UDP (MNXM1102128) + Heparan sulfate, precursor 6 (MNXM11790) = UDP-alpha-D-glucuronate (MNXM1104890) + Heparan sulfate, precursor 5 (MNXM11789)
Not balanced or not checked.

The same reaction in each source database:
- BiGG GLCAT8g (Heparan glucuronyltransferase II): H+ + Heparan sulfate, precursor 6 + UDP C9H11N2O12P2 = Heparan sulfate, precursor 5 + UDP-D-glucuronate
